# Chlorhexidine hydrochloride (JP18/USP)
KEGG drug D01345
Also called: Dantroche hibitane (TN)

Properties
  Formula: C22H30Cl2N10. 2HCl
  Exact mass: 576.1566
  Mol weight: 578.3685

Efficacy
  Antibacterial, Disinfectant, Cell membrane function inhibitor

Targets
  Lipopolysaccharide
  Lipoteichoic acid

Classification
  Anatomical Therapeutic Chemical (ATC) classification > A ALIMENTARY TRACT AND METABOLISM > A01 STOMATOLOGICAL PREPARATIONS > A01A STOMATOLOGICAL PREPARATIONS > A01AB Antiinfectives and antiseptics for local oral treatment > A01AB03 Chlorhexidine
  Anatomical Therapeutic Chemical (ATC) classification > B BLOOD AND BLOOD FORMING ORGANS > B05 BLOOD SUBSTITUTES AND PERFUSION SOLUTIONS > B05C IRRIGATING SOLUTIONS > B05CA Antiinfectives > B05CA02 Chlorhexidine
  Anatomical Therapeutic Chemical (ATC) classification > D DERMATOLOGICALS > D08 ANTISEPTICS AND DISINFECTANTS > D08A ANTISEPTICS AND DISINFECTANTS > D08AC Biguanides and amidines > D08AC02 Chlorhexidine
  Anatomical Therapeutic Chemical (ATC) classification > D DERMATOLOGICALS > D09 MEDICATED DRESSINGS > D09A MEDICATED DRESSINGS > D09AA Medicated dressings with antiinfectives > D09AA12 Chlorhexidine
  Anatomical Therapeutic Chemical (ATC) classification > R RESPIRATORY SYSTEM > R02 THROAT PREPARATIONS > R02A THROAT PREPARATIONS > R02AA Antiseptics > R02AA05 Chlorhexidine
  Anatomical Therapeutic Chemical (ATC) classification > S SENSORY ORGANS > S01 OPHTHALMOLOGICALS > S01A ANTIINFECTIVES > S01AX Other antiinfectives > S01AX09 Chlorhexidine
  Anatomical Therapeutic Chemical (ATC) classification > S SENSORY ORGANS > S02 OTOLOGICALS > S02A ANTIINFECTIVES > S02AA Antiinfectives > S02AA09 Chlorhexidine
  Anatomical Therapeutic Chemical (ATC) classification > S SENSORY ORGANS > S03 OPHTHALMOLOGICAL AND OTOLOGICAL PREPARATIONS > S03A ANTIINFECTIVES > S03AA Antiinfectives > S03AA04 Chlorhexidine
  Classification of Japanese OTC drugs > Agents for integumentary system > 54 Disinfectants (incl. special bandages)
  Classification of Japanese OTC drugs > Agents for dental and stomatological use > 73 Stomatologic and laryngologic remedies (incl. toche without claims for cough and phlegm)
  Classification of Japanese OTC drugs > Agents for dental and stomatological use > 75 Toothache and pyorrhea remedies
  Risk category of Japanese OTC drugs > Second-class OTC drugs > Inorganic and organic chemicals > Chlorhexidine
  Drugs listed in the Japanese Pharmacopoeia > Chemicals

Comment
  Biguanide
  ATC code: A01AB03 B05CA02 D08AC02 D09AA12 R02AA05 S01AX09 S02AA09 S03AA04
  Chemical structure group: DG00001
  Product (DG00001): D00858<JP/US>
  Product (mixture): D04425<JP>

Cross-references
  CAS: 3697-42-5
  PubChem: 7848408
  ChEBI: 31393
  LigandBox: D01345
  NIKKAJI: J244.665K
